Organism: Homo sapiens

Ligands in cell-cell communication lists:
1. ALDH1A1 (Aldehyde dehydrogenase 1A1): listed by OmniPath ligrecextra
2. ALDH1A2 (Retinal dehydrogenase 2): listed by OmniPath ligrecextra
3. ALDH1A3 (Retinaldehyde dehydrogenase 3): listed by OmniPath ligrecextra

Receptor: CRABP2+RARG